MNXR104354: L-Serine exchange

Reaction: L-serine [side 1] = L-serine [side 2]
Mass and charge balanced. Transport between compartments.
EC numbers: 2.A.1.44.1

The same reaction in each source database:
- BiGG EX_ser__L_e (L-Serine exchange): L-Serine [model boundary] = L-Serine [extracellular]
- BiGG SERtc (L-serine transport,apicoplast): L-Serine [chloroplast] = L-Serine [cytosol]
- BiGG SERtex (L-serine transport via diffusion (extracellular to periplasm)): L-Serine [periplasm] = L-Serine [extracellular]
- BiGG SERtp (L-serine transport, peroxisomal): L-Serine [peroxisome] = L-Serine [cytosol]
- BiGG SERtpp (L-serine export via facilitated transport): L-Serine [periplasm] = L-Serine [cytosol]
- BiGG SK_ser__L_c (Sink ser L): L-Serine [model boundary] = L-Serine [cytosol]
- BiGG r1435 (Transport reaction): L-Serine [mitochondrion] = L-Serine [cytosol]
- BiGG r2526 (Major Facilitator(MFS)): L-Serine [cytosol] = L-Serine [extracellular]
- Rhea 35031: L-serine(in) = L-serine(out)
- SABIO-RK 13463: L-Serine [inside] <=> L-Serine [outside]
- SABIO-RK 13973: Serine [inside] <=> Serine [outside]
- ModelSEED rxn09248 (L-serine transport via diffusion (extracellular to periplasm); EX_ser_L_e; L-serine transport via diffusion; SERtex; Transport of L-serine): L-Serine [inside] = L-Serine [outside]
- ModelSEED rxn10999 (TRANS-RXNBWI-115362.ce.maizeexp.SER_SER; EX_ser_L_e; L-serine transport via diffusion; Transport of L-serine): L-Serine [outside] = L-Serine [inside]
- ModelSEED rxn13110 (Transport of L-serine, mitochondrial; EX_ser_L_e; L-serine transport via diffusion; Transport of L-serine; U116): L-Serine [outside] = L-Serine [inside]
- ModelSEED rxn31189 (R_TCX2; EX_ser_L_e; L-serine transport via diffusion; Transport of L-serine): L-Serine [inside] = L-Serine [outside]
- ModelSEED rxn31798 (EX_ser_L_e; L-serine transport via diffusion; TR_met1114_c_r; Transport of L-serine): L-Serine [inside] = L-Serine [outside]
- VMH SER_Ltex: L-serine [extracellular] => L-serine [periplasm]
- VMH SERtp: L-serine [cytosol] => L-serine [peroxisome]
- VMH r1076: L-serine [lysosome] => L-serine [cytosol]
- VMH r1435: L-serine [cytosol] => L-serine [mitochondrion]
- VMH r2526: L-serine [extracellular] => L-serine [cytosol]
- VMH r2526pp: L-serine [periplasm] => L-serine [cytosol]
